GJB1: pathway-derived functional interactions
Reactome functional interaction network. Organism: Homo sapiens.

GJB1 is functionally linked, without direction, to [same complex, shared input] GJB2.